Regulon: Fur regulon
Species: Ralstonia eutropha H16
Database: RegPrecise 3
Biological process: Iron homeostasis
Effector: Iron ion, (Fe2+)
Regulator family: FUR
Regulator locus tag: h16_B0116, h16_A3143
Regulog: Fur - Ralstonia
Regulator type: Transcription factor
Regulation mode: repressor (activator)
Size: 35 genes in 19 operons
Method: comparative genomics reconstruction; positions are relative to the first gene's start codon

Regulated operons:
Operon mbtH
  Site: AATACAAATCATTATCATT at -118 (score 5.2)
  mbtH (H16_B1689): Siderophore biosynthesis protein
Operon fhuF
  Site: CCTGATAATCATTCTCATT at -74 (score 4.7)
  fhuF (H16_B1684): putative iron transport-related membrane protein
Operon h16_B1683-h16_B1682-h16_B1681-pvdA-fhuE-h16_B1678-h16_B1677-h16_B1676
  Site: AATGAGAATGATTATCAGG at -195 (score 4.7)
  h16_B1683 (H16_B1683): Non-ribosomal peptide synthetase modules and related proteins
  h16_B1682 (H16_B1682): ABC-type transporter, ATPase and permease components: Pep3E family
  h16_B1681 (H16_B1681): siderophore biosynthesis related protein/Acetyltransferase or N-acetylase of ribosomal proteins (CO
  pvdA (H16_B1680): Lysine/ornithine N-monooxygenase
  fhuE (H16_B1679): outer membrane receptor, TonB dependent
  h16_B1678 (H16_B1678): hypothetical protein
  h16_B1677 (H16_B1677): iron regulated protein
  h16_B1676 (H16_B1676): hypothetical membrane spanning protein
Operon h16_B0785-h16_B0786
  Site: ATGAGAAATTATTATCATT at -86 (score 4.6)
  h16_B0785 (H16_B0785): Putative ferrichrome-iron TonB-dependent transporter
  h16_B0786 (H16_B0786): hypothetical protein
Operon h16_B0117-h16_B0118-h16_B0119
  Sites: AATGGGAATCGATCTCATT at -253 (score 4.5); AATGCGAATTGTTATCATT at -159 (score 5.2)
  h16_B0117 (H16_B0117): putative component of iron permease
  h16_B0118 (H16_B0118): Uncharacterized iron-regulated membrane protein, DUF337 family
  h16_B0119 (H16_B0119): putative iron uptake protein
Operon h16_B1976
  Site: AATACAAACCATTCTCATT at -223 (score 4.9)
  h16_B1976 (H16_B1976): TonB-dependent siderophore transporter, hydroxamate-type
Operon h16_B2476
  Site: AATGCGAATTATTCGCATT at -73 (score 5)
  h16_B2476 (H16_B2476): Putative TonB-dependent siderophore transporter
Operon h16_A1451
  Site: AATGCGAATCATTACCATT at -46 (score 5)
  h16_A1451 (H16_A1451): putative transmembrane lipoprotein
Operon h16_B1688
  Site: AATGATAATGATTTGTATT at -170 (score 5.2)
  h16_B1688 (H16_B1688): pyoverdine biosynthesis regulatory gene
Operon fepA
  Site: TATGAGAATGATTGTTATT at -129 (score 5)
  fepA (H16_B2095): TonB-dependent outer membrane iron transport protein
Operon bfd-bfr2
  Site: AATGGGAATTGTTATCATT at -89 (score 5.2)
  bfd (H16_A0327): Bacterioferritin-associated ferredoxin
  bfr2 (H16_A0328): Bacterioferritin
Operon h16_A3182
  Site: AATAGGAATAATTCGCAAT at -153 (score 4.7)
  h16_A3182 (H16_A3182): putative iron-regulated TonB-dependent transporter
Operon h16_B1489
  Site: AATAGGAATCATTCTGATT at -80 (score 4.8)
  h16_B1489 (H16_B1489): putative iron-regulated TonB-dependent siderophore transporter
Operon h16_A1450-h16_A1449
  Site: AATGCGAATCATTACCATT at -330 (score 5)
  h16_A1450 (H16_A1450): putative transmembrane lipoprotein
  h16_A1449 (H16_A1449): Uncharacterized iron-regulated membrane protein, DUF337 family
Operon h16_A0796
  Site: ATTGAGAATCATTATTATT at -87 (score 5.5)
  h16_A0796 (H16_A0796): putative exported protein
Operon hemP
  Site: AATGATAACAATTCTCATT at -81 (score 5.6)
  hemP (H16_A2535): hemin uptake protein
Operon h16_B1100
  Site: ATTACGAATTATTCGCATT at -84 (score 4.7)
  h16_B1100 (H16_B1100): TonB-dependent siderophore transporter, hydroxomate-type
Operon h16_A2532-exbB1-exbD1
  Site: AATAAGAATCATTATCGTT at -208 (score 5.3)
  h16_A2532 (H16_A2532): Component of outer membrane metal uptake system, TonB family
  exbB1 (H16_A2533): Component of outer membrane metal uptake system, ExbB family
  exbD1 (H16_A2534): Component of outer membrane metal uptake system, ExbD family
Operon h16_B0085-h16_B0084-h16_B0083
  Site: AATGAAAACGATTTTCATT at -80 (score 5.2)
  h16_B0085 (H16_B0085): Ferrous iron transport protein A
  h16_B0084 (H16_B0084): Ferrous iron transport protein B
  h16_B0083 (H16_B0083): putative transmembrane protein involved in ferrous iron transport
